Substance interaction with the lung resident cell membrane components leads to Increased, secretion of proinflammatory mediators
Key event relationship 1702, AOP-Wiki
Upstream event: Substance interaction with the lung resident cell membrane components
Downstream event: Increased, secretion of proinflammatory mediators

Taxa (evidence): mouse (high), human (high)
Life stages: All life stages (high)
Sex: Male (high), Female (high)

Part of:
- Substance interaction with the pulmonary resident cell membrane components leading to pulmonary fibrosis (AOP 173)
- Substance interaction with lung resident cell membrane components leading to atherosclerosis via acute phase response (AOP 237)
- Interaction with lung resident cell membrane components leads to lung cancer (AOP 451)

Description:
Innate immune response is the first line of defense in any organism against invading infectious pathogens and toxic substances. It involves tissue triggered startle response to cellular stress and is described by a complex set of interactions between the toxic stimuli, soluble macromolecules and cells (reviewed in Nathan, 2002). The process culminates in a functional change defined as inflammation, purpose of which is to resolve infection and promote healing. In lungs, the interaction of toxic substances with resident cells results in cellular stress, death or necrosis (Pouwels et al., 2016) leading to release of intracellular components such as alarmins (Damage associated molecular patterns [DAMPs], Interleukin (IL)-1α, High mobility group box 1 [HMGB1]). Released alarmins (danger sensors) bind cell surface receptors such as Interleukin 1 Receptor 1 (IL-1R1), Toll Like Receptors (TLRs) or others leading to activation of innate immune response signalling.
For example, binding of IL-1α to IL-1R1 can release Nuclear factor kappa B (NF-κB) resulting in its translocation to nucleus and transactivation of pro-inflammatory genes including cytokines, growth factors and acute phase genes. The signalling also stimulates secretion of a variety of pro-inflammatory mediators. Overexpression of IL-1α in cells induces increased secretion of pro-inflammatory mediators. Products of necrotic cells are shown to stimulate the immune system in an IL-1R1-dependent manner (Chen et al., 2007).
The secreted alarmins activate resident cells pre-stationed in the tissues such as mast cells or macrophages leading to propagation of the already initiated immune response by releasing more eicosanoids, cytokines, chemokines and other pro-inflammatory mediators. Thus, secreted mediators signal the recruitment of neutrophils, which are the first cell types to be recruited in acute inflammatory conditions. Neutrophil influx in sterile inflammation is driven mainly by IL-1α (Rider P, 2011). IL-1 mediated signalling regulates neutrophil influx in silica-induced acute lung inflammation (Hornung et al., 2008). IL-1 signalling also mediates neutrophil influx in other tissues and organs including liver and peritoneum. Other types of cells including macrophages, eosinophils, and lymphocytes are also recruited in a signal-specific manner. Recruitment of leukocytes induces critical cytokines associated with the T helper type 2 immune response, including Tumor necrosis factor alpha (TNF-α), IL-1β, and IL-13.

Biological plausibility:
The biological plausibility of this relationship is high. There is a mechanistic relationship between the MIE (Event 1495) and KE1 (Event 1496) which has been evidenced in a number of both in vitro and in vivo model systems in response to stressors such as, asbestos, silica, bleomycin, carbon nanotubes, and metal oxide nanoparticles (NPs) (Behzadi et al., 2017; Denholm & Phan 1990; Dostert et al., 2008; Mossman & Churg 1998).
Increased expression of IL-1α or IL-1β following lung exposure to multi-walled carbon nanotubes (MWCNTs), bleomycin, micro silica particles, silica crystals, and polyhexamethylene guanidine phosphate has been shown to be associated with neutrophil influx in rodents (Gasse et al., 2007; Girtsman et al., 2014; Hornung et al., 2008; Nikota et al., 2017; Rabolli et al., 2014; Suwara et al., 2014). Inhibition of IL-1 function by knocking out the expression of IL-1R1 using IL-1R1 knockout mice or via treatment with IL-1α or IL-1β neutralising antibodies results in complete abrogation of lung neutrophilic influx following exposure to MWCNTs (Nikota et al, 2017), cigarette smoke (CS) (Halappanavar et al., 2013), silica crystals (Rabolli et al., 2014) and bleomycin (Gasse et al., 2007). IL1-R1, Myeloid differentiation primary response protein (Myd88) or the IL-33/St2 signaling are involved in pulmonary fibrosis induced by bleomycin (Gasse et al., 2007; Xu et al., 2016).

Empirical evidence:
Empirical support for this KER is moderate. There are limited in vitro studies, which show a temporal and dose-dependent relationship between these two events, using the upregulation of specific surface receptors as a proxy for direct membrane interaction (Chan et al., 2018; Denholm & Phan, 1990; Roy et al., 2014). There are also studies that provide general support for the idea that an interaction with the lung resident cell membrane components leads to increased, secretion of pro-inflammatory and pro-fibrotic mediators (Table 1).
Dose-Response Evidence:
There are a few studies which provide evidence for a dose-response relationship in this KER. An in vitro study demonstrated a concentration-response relationship, in which silica exposure induced increases in pro-inflammatory cytokines through scavenger receptors in cultured bone marrow-derived murine mast cells. Cells were exposed to 6.25, 12.5, 25 or 50 µg/cm2 silica dioxide (SiO2) for 24 h. Macrophage scavenger receptor (MSR2) expression increased over time at 50 µg/cm2 and in a concentration-dependent relationship. Moreover, Tumor necrosis factor alpha (TNF-α), IL-13 and Monocyte chemoattractant protein-1 (MCP-1) increased in a concentration-dependent manner (Brown et al., 2007). This provides indications that at higher concentrations of the stressor, the interaction with the lung resident cell membrane components (Event 1495) leads to an increased secretion of pro-inflammatory mediators (Event 1496).
Stressor-induced production of pro-inflammatory mediators is well documented to be dose-dependent in both in vivo and in vitro studies; however, these studies generally do not directly assess activation or engagement of the MIE, but instead assume its occurrence. For example, in an in vivo study of pulmonary exposure to five different types of diesel engine exhaust, dose-dependent production of pro-inflammatory cytokines was observed 24 hours post-exposure to (Bendtsen et al., 2020; McCarrick et al., 2025); however, the activation of MIE itself was not assessed.
Temporal Evidence:
KE1496 occurs within minutes to days following the MIE1495 (interaction with the lung cell membrane).
In vitro and in vivo studies have demonstrated temporal concordance of the KEs.
TLR4 signal pathway was evaluated in differentiated macrophages exposed to silica at 2.5 µg/cm2. After 16 and 24 h, the mRNA expression level of TLR4 increased. Moreover, the protein expression level of TLR-4 and related MyD88/Toll-interleukin-1 receptor domain containing adaptor protein (TIRAP) pathway increased at 24 h. Release of IL-1β, IL-6, IL-10, and TNF-α was induced by silica exposure at 24 h. Pre-treatment with resatorvid (TAK-242), an inhibitor of TLR4 signaling, suppressed the release of the cytokines (Chan et al., 2018).
Macrophages exposed to zinc oxide (ZnO) NPs at 2.5 µg/mL for 24 h increased the expression level of TLR6 and MyD88, TNF receptor-associated factor (TRAF), and IL-1 receptor-associated kinase (IRAK). At 24 h, they also observed an increase in the mRNA and protein levels of the pro-inflammatory cytokines IL-1β, IL-6, and TNF-α. These results demonstrated that ZnO NPs induced pro-inflammatory mediators by TLR stimulation and Mitogen-activated protein kinases (MAPKs) activation (Roy et al., 2014).
The pro-inflammatory IL-1β induced granulocyte migration and can be produced as a result of cellular detection of pathogen associated molecular patterns (PAMPs). Mice exposed to 2.5 mg/mouse of silica by instillation showed an increase of mRNA expression of pro-IL-1β in bronchoalveolar lavage fluid (BALF) at 6, 12, and 24 h post-exposure in a time-dependent manner. At early time points (1 h, 3 h, 6 h), there was an increase in the release of an alarmin (IL-1α) which indicates that the alarmin was released due to cell damage leading to cytokine production and an inflammatory reaction. Moreover, at 24 h, the levels of mature IL-1β and neutrophil accumulation in BALF increased. Neutralization or deletion of IL-1α reduced the observed responses (Rabolli et al., 2014).
Epithelial damage can lead to the release of alarmins. In this stead, conditioned media from primary human bronchial epithelial cells (PBECs) exposed to thapsigargin was able to induce a pro-inflammatory response in primary human lung fibroblasts. PBECs were exposed to thapsigargin (a tumor promoter in mammalian cells) 20 µM for 2 h. After that, the cell culture medium was replaced, and cells were incubated for 24 h. At this time, the medium was recovered and used to culture lung fibroblast for 5 h. This conditioned media from epithelial cell damage contains the alarmin IL-1α, which induced increased gene expression of IL-6, IL-8, MCP-1, and Granulocyte-macrophage colony-stimulating factor (GM-CSF) in fibroblasts. These responses were reduced with anti-IL-1α treatment (Suwara et al., 2014).
Heijink et al. 2015 conducted a similar strategy to identify the relationship between DAMPs and pro-inflammatory mediator release after exposure to cigarette smoke (CS). Neutrophils treated with CS bubbled for 1 min, released high levels of HMGB1 as a consequence of necrotic cell death. The cell-free supernatant, which contains HMGB1, was used to culture human bronchial epithelial cells, and after 24 h it promoted the production of the C-X-C motif chemokine ligand (CXCL)8 or IL-8 by lung epithelial cells. Pharmacological inhibitors, such as 1-palmitoyl-2-arachidonyl-sn-glycero-3-phosphorylcholine (OxPAPC) and Receptor for advanced glycation endproducts (RAGE) antagonist peptide (RAP), reduced the effect of CXCL8 release.
HMGB1 and Heat shock protein 70 (HSP-70) can be released by damaged hepatocytes. In a study, mice were treated with acetaminophen 350 mg/Kg for 3 and 6 h. At these time points, the liver perfusate was obtained and an increase in HSP-70 and HMGB1 protein levels was observed. RAW 264.7 cells (a macrophage cell line) treated with the liver perfusate exhibited increased mRNA expression levels of MCP-1 and IL-1β (Martin-Murphy et al. 2010).
Female mice were intratracheally administered with bleomycin at 5 mg/kg to represent idiopathic pulmonary fibrosis. IL-33, a molecule that can act as a DAMP, increased in lungs after 3 and 7 days of treatment. In serum, at 7-, 14- and 28-days post-exposure, IL-4 and IL-13 increased. It was concluded that IL-33/ST2 signaling pathway is involved in pulmonary fibrosis by bleomycin (Xu et al., 2016).
Several studies document release of pro-inflammatpory mediators. For example, in mice, changes in cell-specific expression of genes associated with inflammation were observed after 12 h post-single intratracheal instillation to carbon black nanoparticles, double-walled carbon nanotubes, multiwalled carbon nanotube or lipopolysaccharide (Voss et al., 2025). The carbon-based materials elicited distinct inflammatory cytokine and cell responses via different modes of action. Carbon black nanoparticles triggered neutrophilia through alveolar epithelial activation and Cxcl1 and Csf2 expression but without apparent cell damage or macrophage activation. In contrast, the carbon nanotubes induced epithelial and macrophage damage, with alarmin release (IL-1α, IL-33) dominating the multiwalled carbon nanotube response. Double-walled carbon nanotubes caused alveolar epithelial injury, and pro-inflammatory macrophage and fibroblast-derived monocyte attractant (Ccl2, Ccl7) activation.

Uncertainties and inconsistencies:
Attenuation or complete abrogation of KE1 (Event 1496) and KE2 (Event 1497) following inflammogenic stimuli is observed in rodents lacking functional IL-1R1 or other cell surface receptors that engage innate immune response upon stimulation. However, following exposure to MWCNTs, it has been shown that absence of IL-1R1 signalling is compensated for eventually and neutrophil influx is observed at a later post-exposure time point (Nikota et al., 2017). In another study, acute neutrophilic inflammation induced by MWCNTs was suppressed at 24 h in mice deficient in IL-1R1 signalling; however, these mice showed exacerbated neutrophilic influx and fibrotic response at 28 days post-exposure (Girtsman et al., 2014). The early defence mechanisms involving DAMPs is fundamental for survival, which may necessitate activation of compensatory signaling pathways. As a result, inhibition of a single biological pathway mediated by an individual cell surface receptor may not be sufficient to completely abrogate the lung inflammatory response. Forced suppression of pro-inflammatory and immune responses early after exposure to substances that cannot be effectively cleared from lungs, may enhance the injury and initiate other pathways leading to exacerbated response.

Quantitative understanding:
A majority of the in vivo studies are conducted with only one dose and thus, it is difficult to derive quantitative dose-response relationships based on the existing data. However, it is clear from the studies referenced above that greater concentrations or doses of substances result in higher release of alarmins, and consequently, higher pro-inflammatory signalling. The above studies also demonstrate strong temporal relationships between the individual KEs.

Response-response relationship:
One study has demonstrated a response-response relationship for this KER.
Human intervertebral disc cells were treated with 0, 0.5, 1, or 2 mg/ml of recombinant HMGB1 for 24 h. Protein levels were determined in cell medium supernatant by enzyme-linked immunosorbent assay (ELISA). HMGB1 stimulates the expression of IL-6 and Matrix metalloproteinase 1 (MMP-1) in a response-response relationship. A strong correlation was observed by Spearman’s rank correlation coefficient between HMGB1 treatment and IL-6 or MMP-1 levels (Shah et al., 2019).
Other reports have studied both KEs, but they do not indicate if the response-response relationship was linear or not (coefficient or correlation is not shown) (Chakraborty et al., 2017; Fukuda et al. 2017; Kim et al., 2020, Piazza et al., 2013; Yang et al., 2012;).

Time scale:
Some studies have described how long after a change in the MIE (Event 1495; interaction substance and components), KE1 (Event 1496; pro-inflammatory mediators are secreted) is impacted (Table 2).
Table 2. Time-scale related studies relevant to the MIE (Event 1495) - KE1 (Event 1496) relationship.
Reference | In vitro/in vivo/population study | Design | MIE (Event 1495) | KE1 (Event 1496)
Timepoint | Timepoint
Xu et al., 2016 | In vivo | 40 Female Kunming strain mice Bleomycin was intratracheally administered 5 mg/Kg. Days post-exposure | IL-33 3, 7 days | IL-4, IL-13 7, 14, and 28 days
Roy et al., 2014 | In vitro | Primary mice macrophages exposed to 2.5 mg/ml ZnO for 24 hrs. | Increased TLR6 expression 0.5, 3, 6, 12, and 24 h | Increased IL-6, TNF-α 24 h
Rabollli et al., 2014 | In vivo | Female C57BL/6 mice Exposed to silica 2.5 mg/mouse by instillation | Increased the release of IL-1α 1, 3, and 6 h | Increased mRNA expression of pro-IL-1β 6, 12, and 24 h

Feedback loops:
Pancreatic cancer cells stimulated with S100 calcium-binding protein A8 (S100A8) and S100 calcium-binding protein A9 (S100A9) released pro-inflammatory cytokines IL-8, TNF-α, and Fibroblast growth factor (FGF). Cancer cell-derived conditioned media and the individual cytokines (TNF-α and Transforming growth factor beta [TGF-β]) induced the protein expression of S100A8 and S100A9 in HL-60 monocytic cell line and primary human monocytes (Nedjadi et al. 2018).

Taxonomic applicability:
The activation of the immune response after interacting with pathogens or toxic substances is present in all species, irrespective of age or sex.

References:
-
Behzadi S, Serpooshan V, Tao W, Hamaly MA, Alkawareek MY, Dreaden EC, Brown D, Alkilany AM, Farokhzad OC, Mahmoudi M. Cellular uptake of nanoparticles: journey inside the cell. Chem Soc Rev. 2017 Jul 17;46(14):4218-4244. doi: 10.1039/c6cs00636a.
-
Bendtsen, K. M., Gren, L., Malmborg, V. B., Shukla, P. C., Tunér, M., Essig, Y. J., . . . Vogel, U. B. (2020). Particle characterization and toxicity in C57BL/6 mice following instillation of five different diesel exhaust particles designed to differ in physicochemical properties. Part Fibre Toxicol, 17(1), 38.
-
Brown JM, Swindle EJ, Kushnir-Sukhov NM, Holian A, Metcalfe DD. Silica-directed mast cell activation is enhanced by scavenger receptors. Am J Respir Cell Mol Biol. 2007 Jan;36(1):43-52. doi: 10.1165/rcmb.2006-0197OC.
-
Chakraborty D, Zenker S, Rossaint J, Hölscher A, Pohlen M, Zarbock A, Roth J, Vogl T. Alarmin S100A8 Activates Alveolar Epithelial Cells in the Context of Acute Lung Injury in a TLR4-Dependent Manner. Front Immunol. 2017 Nov 13;8:1493. doi: 10.3389/fimmu.2017.01493.
-
Chan JYW, Tsui JCC, Law PTW, So WKW, Leung DYP, Sham MMK, Tsui SKW, Chan CWH. Regulation of TLR4 in silica-induced inflammation: An underlying mechanism of silicosis. Int J Med Sci. 2018 Jun 14;15(10):986-991. doi: 10.7150/ijms.24715.
-
Chen CJ, Kono H, Golenbock D, Reed G, Akira S, Rock KL. Identification of a key pathway required for the sterile inflammatory response triggered by dying cells. Nat Med. 2007 Jul;13(7):851-6. doi: 10.1038/nm1603.
-
Danielsen, P. H., Knudsen, K. B., Strancar, J., Umek, P., Koklic, T., Garvas, M., . . . Vogel, U. (2020). Effects of physicochemical properties of TiO(2) nanomaterials for pulmonary inflammation, acute phase response and alveolar proteinosis in intratracheally exposed mice. Toxicol Appl Pharmacol, 386, 114830. doi:10.1016/j.taap.2019.114830
- Danielsen, P. H., Poulsen, S. S., Knudsen, K. B., Clausen, P. A., Jensen, K. A., Wallin, H., & Vogel, U. (2024). Physicochemical properties of 26 carbon nanotubes as predictors for pulmonary inflammation and acute phase response in mice following intratracheal lung exposure. Environ Toxicol Pharmacol, 107, 104413. doi:10.1016/j.etap.2024.104413
-
Denholm EM, Phan SH. Bleomycin binding sites on alveolar macrophages. J Leukoc Biol. 1990 Dec;48(6):519-23. doi: 10.1002/jlb.48.6.519.
-
Dostert C, Pétrilli V, Van Bruggen R, Steele C, Mossman BT, Tschopp J. Innate immune activation through Nalp3 inflammasome sensing of asbestos and silica. Science. 2008 May 2;320(5876):674-7. doi: 10.1126/science.1156995.
-
Fukuda K, Ishida W, Miura Y, Kishimoto T, Fukushima A. Cytokine expression and barrier disruption in human corneal epithelial cells induced by alarmin released from necrotic cells. Jpn J Ophthalmol. 2017 Sep;61(5):415-422. doi: 10.1007/s10384-017-0528-7.
-
Gasse P, Mary C, Guenon I, Noulin N, Charron S, Schnyder-Candrian S, Schnyder B, Akira S, Quesniaux VF, Lagente V, Ryffel B, Couillin I. IL-1R1/MyD88 signaling and the inflammasome are essential in pulmonary inflammation and fibrosis in mice. J Clin Invest. 2007 Dec;117(12):3786-99. doi: 10.1172/JCI32285.
-
Girtsman TA, Beamer CA, Wu N, Buford M, Holian A. IL-1R signalling is critical for regulation of multi-walled carbon nanotubes-induced acute lung inflammation in C57Bl/6 mice. Nanotoxicology. 2014 Feb;8(1):17-27. doi: 10.3109/17435390.2012.744110.
-
Halappanavar S, Nikota J, Wu D, Williams A, Yauk CL, Stampfli M. IL-1 receptor regulates microRNA-135b expression in a negative feedback mechanism during cigarette smoke-induced inflammation. J Immunol. 2013 Apr 1;190(7):3679-86. doi: 10.4049/jimmunol.1202456.
-
Heijink IH, Pouwels SD, Leijendekker C, de Bruin HG, Zijlstra GJ, van der Vaart H, ten Hacken NH, van Oosterhout AJ, Nawijn MC, van der Toorn M. Cigarette smoke-induced damage-associated molecular pattern release from necrotic neutrophils triggers proinflammatory mediator release. Am J Respir Cell Mol Biol. 2015 May;52(5):554-62. doi: 10.1165/rcmb.2013-0505OC.
-
Hornung V, Bauernfeind F, Halle A, Samstad EO, Kono H, Rock KL, Fitzgerald KA, Latz E. Silica crystals and aluminum salts activate the NALP3 inflammasome through phagosomal destabilization. Nat Immunol. 2008 Aug;9(8):847-56. doi: 10.1038/ni.1631.
-
Kim DH, Gu A, Lee JS, Yang EJ, Kashif A, Hong MH, Kim G, Park BS, Lee SJ, Kim IS. Suppressive effects of S100A8 and S100A9 on neutrophil apoptosis by cytokine release of human bronchial epithelial cells in asthma. Int J Med Sci. 2020 Feb 4;17(4):498-509. doi: 10.7150/ijms.37833.
-
Martin-Murphy BV, Holt MP, Ju C. The role of damage associated molecular pattern molecules in acetaminophen-induced liver injury in mice. Toxicol Lett. 2010 Feb 15;192(3):387-94. doi: 10.1016/j.toxlet.2009.11.016.
-
McCarrick, S., Malmborg, V., Gren, L., Danielsen, P. H., Tuner, M., Palmberg, L., . . . Gliga, A. R. (2025). Pulmonary exposure to renewable diesel exhaust particles alters protein expression and toxicity profiles in bronchoalveolar lavage fluid and plasma of mice. Arch Toxicol, 99(2), 797-814. doi:10.1007/s00204-024-03915-y
-
Mossman BT, Churg A. Mechanisms in the pathogenesis of asbestosis and silicosis. Am J Respir Crit Care Med. 1998 May;157(5 Pt 1):1666-80. doi: 10.1164/ajrccm.157.5.9707141.
-
Nathan C. Points of control in inflammation. Nature. 2002 Dec 19-26;420(6917):846-52. doi: 10.1038/nature01320.
-
Nedjadi T, Evans A, Sheikh A, Barerra L, Al-Ghamdi S, Oldfield L, Greenhalf W, Neoptolemos JP, Costello E. S100A8 and S100A9 proteins form part of a paracrine feedback loop between pancreatic cancer cells and monocytes. BMC Cancer. 2018 Dec 17;18(1):1255. doi: 10.1186/s12885-018-5161-4.
-
Nikota J, Banville A, Goodwin LR, Wu D, Williams A, Yauk CL, Wallin H, Vogel U, Halappanavar S. Stat-6 signaling pathway and not Interleukin-1 mediates multi-walled carbon nanotube-induced lung fibrosis in mice: insights from an adverse outcome pathway framework. Part Fibre Toxicol. 2017 Sep 13;14(1):37. doi: 10.1186/s12989-017-0218-0.
-
Piazza O, Leggiero E, De Benedictis G, Pastore L, Salvatore F, Tufano R, De Robertis E. S100B induces the release of pro-inflammatory cytokines in alveolar type I-like cells. Int J Immunopathol Pharmacol. 2013 Apr-Jun;26(2):383-91. doi: 10.1177/039463201302600211.
-
Pouwels SD, Zijlstra GJ, van der Toorn M, Hesse L, Gras R, Ten Hacken NH, Krysko DV, Vandenabeele P, de Vries M, van Oosterhout AJ, Heijink IH, Nawijn MC. Cigarette smoke-induced necroptosis and DAMP release trigger neutrophilic airway inflammation in mice. Am J Physiol Lung Cell Mol Physiol. 2016 Feb 15;310(4):L377-86. doi: 10.1152/ajplung.00174.2015.
-
Rabolli V, Badissi AA, Devosse R, Uwambayinema F, Yakoub Y, Palmai-Pallag M, Lebrun A, De Gussem V, Couillin I, Ryffel B, Marbaix E, Lison D, Huaux F. The alarmin IL-1α is a master cytokine in acute lung inflammation induced by silica micro- and nanoparticles. Part Fibre Toxicol. 2014 Dec 13;11:69. doi: 10.1186/s12989-014-0069-x.
-
Rahman, L., Wu, D., Johnston, M., William, A., & Halappanavar, S. (2017). Toxicogenomics analysis of mouse lung responses following exposure to titanium dioxide nanomaterials reveal their disease potential at high doses. Mutagenesis, 32(1), 59-76. doi:10.1093/mutage/gew048
-
Rider P, Carmi Y, Guttman O, Braiman A, Cohen I, Voronov E, White MR, Dinarello CA, Apte RN. IL-1α and IL-1β recruit different myeloid cells and promote different stages of sterile inflammation. J Immunol. 2011 Nov 1;187(9):4835-43. doi: 10.4049/jimmunol.1102048.
-
Roy R, Singh SK, Das M, Tripathi A, Dwivedi PD. Toll-like receptor 6 mediated inflammatory and functional responses of zinc oxide nanoparticles primed macrophages. Immunology. 2014 Jul;142(3):453-64. doi: 10.1111/imm.12276.
-
Shah BS, Burt KG, Jacobsen T, Fernandes TD, Alipui DO, Weber KT, Levine M, Chavan SS, Yang H, Tracey KJ, Chahine NO. High mobility group box-1 induces pro-inflammatory signaling in human nucleus pulposus cells via toll-like receptor 4-dependent pathway. J Orthop Res. 2019 Jan;37(1):220-231. doi: 10.1002/jor.24154.
-
Suwara MI, Green NJ, Borthwick LA, Mann J, Mayer-Barber KD, Barron L, Corris PA, Farrow SN, Wynn TA, Fisher AJ, Mann DA. IL-1α released from damaged epithelial cells is sufficient and essential to trigger inflammatory responses in human lung fibroblasts. Mucosal Immunol. 2014 May;7(3):684-93. doi: 10.1038/mi.2013.87.
-
Xu J, Zheng J, Song P, Zhou Y, Guan S. IL‑33/ST2 pathway in a bleomycin‑induced pulmonary fibrosis model. Mol Med Rep. 2016 Aug;14(2):1704-8. doi: 10.3892/mmr.2016.5446.
-
Yang D, Postnikov YV, Li Y, Tewary P, de la Rosa G, Wei F, Klinman D, Gioannini T, Weiss JP, Furusawa T, Bustin M, Oppenheim JJ. High-mobility group nucleosome-binding protein 1 acts as an alarmin and is critical for lipopolysaccharide-induced immune responses. J Exp Med. 2012 Jan 16;209(1):157-71. doi: 10.1084/jem.20101354.
-
Voss, C., Han, L., Ansari, M., Strunz, M., Haefner, V., Angelidis, I., . . . Stoeger, T. (2025). Toward a ToxAtlas of Carbon-Based Nanomaterials: Single-Cell RNA Sequencing Reveals Initiating Cell Circuits in Pulmonary Inflammation. ACS Nano, 19(45), 39139-39156. doi:10.1021/acsnano.5c12054